TRNA-queuosine biosynthesis in Vibrio cholerae serotype O1 (strain ATCC 39315 / El Tor Inaba N16961)

Class: tRNA modification

Member: S-adenosylmethionine:tRNA ribosyltransferase-isomerase, gene queA (VC_0739), UniProt Q9KTZ1, EC 2.4.99.17
  7-aminomethyl-7-carbaguanosine(34) in tRNA + S-adenosyl-L-methionine = epoxyqueuosine(34) in tRNA + adenine + L-methionine + 2 H(+) [RHEA:32155]
  Location: Cytoplasm
  Function: Transfers and isomerizes the ribose moiety from AdoMet to the 7-aminomethyl group of 7-deazaguanine (preQ1-tRNA) to give epoxyqueuosine (oQ-tRNA).
  Evidence for the pathway: by sequence model
Member: NADPH-dependent 7-cyano-7-deazaguanine reductase, gene queF (VC_0902), UniProt Q9KTK0, EC 1.7.1.13
  7-aminomethyl-7-carbaguanine + 2 NADP(+) = 7-cyano-7-carbaguanine + 2 NADPH + 3 H(+) [RHEA:13409]
  Location: Cytoplasm
  Function: Catalyzes the NADPH-dependent reduction of 7-cyano-7-deazaguanine (preQ0) to 7-aminomethyl-7-deazaguanine (preQ1).
  Evidence for the pathway: by sequence model
Member: Epoxyqueuosine reductase, gene queG (VC_0342), UniProt Q9KV16, EC 1.17.99.6
  epoxyqueuosine(34) in tRNA + AH2 = queuosine(34) in tRNA + A + H2O [RHEA:32159]
  Cofactors: cob(II)alamin, [4Fe-4S] cluster
  Location: Cytoplasm
  Evidence for the pathway: by sequence model
Member: Queuine tRNA-ribosyltransferase, gene tgt (VC_0741), UniProt Q9KTY9, EC 2.4.2.29
  7-aminomethyl-7-carbaguanine + guanosine(34) in tRNA = 7-aminomethyl-7-carbaguanosine(34) in tRNA + guanine [RHEA:24104]
  Cofactors: Zn(2+)
  Evidence for the pathway: by sequence model
